Lee2009 - Adaptive immune response to Influenza A Virus infection (BioModels MODEL1406230000)

Organism: Mus musculus; Alphainfluenzavirus
Annotated as: GO:0046718


Species
- A: protein; initial 110.2
- BA: protein; initial 0
- BN: protein; initial 1000
- D: protein; initial 1000
- DM: protein; initial 0
- Ds: protein; initial 0
- EP: protein; initial 500000
- EPs: protein; initial 0
- HE: protein; initial 0
- HN: protein; initial 1000
- PL: protein; initial 0
- PS: protein; initial 0
- TE: protein; initial 0
- TN: protein; initial 1000
- V: protein; initial 10
- s16: unknown; initial 0
- s17: unknown; initial 0
- s18: unknown; initial 0
- s19: unknown; initial 0
- s20: unknown; initial 0
- s21: unknown; initial 0
- s22: unknown; initial 0
- s23: unknown; initial 0
- s24: unknown; initial 0
- s25: unknown; initial 0
- s26: unknown; initial 0
- s27: unknown; initial 0
- s28: unknown; initial 0
- s29: unknown; initial 0
- s30: unknown; initial 0
- s31: unknown; initial 0
- s32: unknown; initial 0
- s33: unknown; initial 0
- s34: unknown; initial 0
- s35: unknown; initial 0
- s36: unknown; initial 0
- s37: unknown; initial 0
- s38: unknown; initial 0
- s39: unknown; initial 0
- s40: unknown; initial 0

Reactions
1. re1: EP => EPs
   trigger (required activator)s: V
   modifier: EP
   rate = beta_E * EP * V
2. re2: EPs => s17
   trigger (required activator)s: TE
   modifier: EPs
   rate = k_E * EPs * gamma * delay(TE, tau_T) + delta_Es * EPs
3. re4: V => s19
   trigger (required activator)s: A
   modifier: V
   rate = c_V * V + k_V * V * A
4. re5: s16 => D
   rate = delta_D * D0
5. re6: D => s20
   modifier: D
   rate = delta_D * D
6. re7: s21 => V
   trigger (required activator)s: EPs
   rate = pi_V * EPs
7. re8: D => Ds
   trigger (required activator)s: V
   modifier: D
   rate = beta_D * D * V
8. re9: Ds => s22
   modifier: Ds
   rate = delta_Ds * Ds
9. re10: s23 => DM
   trigger (required activator)s: Ds
   rate = k_D * delay(Ds, tau_D)
10. re11: DM => s24
   modifier: DM
   rate = delta_DM * DM
11. re12: HN => HE
   modifier: HN
   rate = pi_H_DM * HN
12. re13: s25 => HN
   rate = delta_HN * HN_0
13. re14: HN => s26
   modifier: HN
   rate = delta_HN * HN
14. re15: TN => TE
   modifier: TN
   rate = pi_T_DM * TN
15. re16: TN => s27
   modifier: TN
   rate = delta_TN * TN
16. re17: s28 => TN
   rate = delta_TN * TN0
17. re19: TE => s30
   trigger (required activator): DM
   modifier: TE
   rate = delta_TE_DM * TE
18. re20: s29 => TE
   trigger (required activator): DM
   modifier: TE
   rate = rho_TE_DM * TE
19. re21: BN => BA
   trigger (required activator): DM
   modifier: BN
   rate = pi_B_DM * BN
20. re22: BN => s31
   modifier: BN
   rate = delta_B * BN
21. re23: s32 => BN
   rate = delta_B * BN0
22. re24: BA => PS
   modifier: BA
   rate = pi_S * BA
23. re25: BA => PL
   trigger (required activator)s: HE
   modifier: BA
   rate = pi_L * HE * BA
24. re26: BA => s33
   modifier: BA
   rate = delta_BA * BA
25. re27: s34 => BA
   trigger (required activator)s: HE, D
   modifier: BA
   rate = rho_BA_DM_h_HE * BA
26. re28: PS => s35
   modifier: PS
   rate = delta_S * PS
27. re29: PL => s36
   modifier: PL
   rate = delta_L * PL
28. re30: s37 => A
   trigger (required activator)s: PL, PS
   rate = pi_AS * PS + pi_AL * PL
29. re31: A => s38
   modifier: A
   rate = delta_A * A
30. re32: s18 => EP
   modifier: EP
   rate = delta_E * (EP0 - EP)
31. re33: HE => s39
   modifier: HE
   rate = delta_HE_DM * HE
32. re34: s40 => HE
   modifier: HE
   rate = rho_HE_DM * HE

Rules and equations
- BA_BN = BA + BN
- HE_HN = HE + HN
- TE_TN = TE + TN
- delta_HE_DM = delta_HE1 * DM / (DM + delta_HE2)
- delta_TE_DM = delta_TE1 * DM / (DM + delta_TE2)
- pi_B_DM = pi_B1 * DM / (DM + pi_B2)
- pi_H_DM = pi_H1 * DM / (DM + pi_H2)
- rho_BA_DM_h_HE = rho_BA1 * (DM + h * HE) / (DM + h * HE + rho_BA2)
- rho_HE_DM = rho_HE1 * DM / (DM + rho_HE2)
- rho_TE_DM = rho_TE1 * DM / (DM + rho_TE2)
- t_E_lung = gamma * delay(TE, tau_T)
- pi_T_DM = pi_T1 * DM / (DM + pi_T2)

Parameters
delta_E = 0.001 substance; beta_E = 7e-05 substance; k_E = 0.0012 substance; gamma = 0.15 substance; tau_T = 0.5 substance; delta_Es = 1.2 substance; pi_V = 1.9 substance; c_V = 1 substance; k_V = 0.004 substance; delta_D = 0.001 substance; beta_D = 0.01 substance; delta_Ds = 2.9 substance
k_D = 200 substance; tau_D = 1 substance; delta_DM = 0.5 substance; delta_HN = 0.002 substance; delta_TN = 0.002 substance; delta_B = 0.002 substance; delta_BA = 0.9 substance; pi_S = 0.001 substance; pi_L = 8e-09 substance; delta_S = 0.1 substance; delta_L = 0.03 substance; pi_AS = 0.06 substance
pi_AL = 0.8 substance; delta_A = 0.04 substance; pi_H1 = 1.5 substance; pi_H2 = 100 substance; rho_HE1 = 1.51 substance; rho_HE2 = 4000 substance; delta_HE1 = 0.4 substance; delta_HE2 = 1 substance; pi_T1 = 3 substance; pi_T2 = 100 substance; rho_TE1 = 2.6 substance; rho_TE2 = 4000 substance
delta_TE1 = 0.75 substance; delta_TE2 = 1 substance; pi_B1 = 3 substance; pi_B2 = 10000 substance; rho_BA1 = 2.6 substance; rho_BA2 = 4000 substance; h = 0 substance; EP0 = 500000 substance; TN0 = 1000 substance; BN0 = 1000 substance; D0 = 1000 substance; HN_0 = 1000 substance